Organism: Desulforudis audaxviator (strain MP104C)

Member: Serine hydroxymethyltransferase, gene glyA (Daud_2147), UniProt B1I6M4, EC 2.1.2.1
  (6R)-5,10-methylene-5,6,7,8-tetrahydrofolate + glycine + H2O = (6S)-5,6,7,8-tetrahydrofolate + L-serine [RHEA:15481]
  Cofactors: pyridoxal 5'-phosphate
  Location: Cytoplasm
  Function: Catalyzes the reversible interconversion of serine and glycine with tetrahydrofolate (THF) serving as the one-carbon carrier. This reaction serves as the major source of one-carbon groups required for the biosynthesis of purines, thymidylate, methionine, and other important biomolecules. Also exhibits THF-independent aldolase activity toward beta-hydroxyamino acids, producing glycine and aldehydes, via a retro-aldol mechanism.
  Evidence for the pathway: by sequence model

Pathway: tetrahydrofolate interconversion (one-carbon metabolism) in Desulforudis audaxviator (strain MP104C).
